gen apic genom

Organism: Plasmodium falciparum 3D7
Source: Malaria Parasite Metabolic Pathways (MPMP)

Proteins in the map:
- PF3D7_API01500: apicoplast ribosomal protein L2
- PF3D7_API01300: 50s ribosomal protein l4, putative
- PF3D7_API02200
- PF3D7_API02000: apicoplast ribosomal protein L14
- PF3D7_API01800: apicoplast ribosomal protein L16
- PF3D7_API01400
- PF3D7_API02500
- PF3D7_API04100: 30s ribosomal protein s2, putative
- PF3D7_API01700
- PF3D7_API00100: apicoplast ribosomal protein S4
- PF3D7_API02300
- PF3D7_API02800
- PF3D7_API02100
- PF3D7_API02600
- PF3D7_API02700
- PF3D7_API01900
- PF3D7_API01600
- PF3D7_API02900: elongation factor Tu
- PF3D7_API04400: DNA-directed RNA polymerase subunit beta, putative
- PF3D7_API04300: DNA-directed RNA polymerase subunit beta, putative
- PF3D7_API04200: DNA-directed RNA polymerase subunit beta, putative
- PF3D7_API04700
- PF3D7_API03600: chaperone protein ClpM
- PF3D7_API04600
- PF3D7_API04500
- PF3D7_API04000
- PF3D7_API03800
- PF3D7_API03000
- PF3D7_API02400
- PF3D7_API05700
- PF3D7_API04900
- PF3D7_API05800
- PF3D7_API05600
- PF3D7_API05500
- PF3D7_API05400
- PF3D7_API05300
- PF3D7_API05200
- PF3D7_API05100
- PF3D7_API05000
- PF3D7_API04800
- PF3D7_API03700
- PF3D7_API03300
- PF3D7_API03200
- PF3D7_API01200
- PF3D7_API01100
- PF3D7_API01000
- PF3D7_API00900
- PF3D7_API00800
- PF3D7_API03900
- PF3D7_API00700
- PF3D7_API00600
- PF3D7_API00300
- PF3D7_API00200
- PF3D7_API03400
